PTMS (parathymosin)
Signalling relations curated in SPIKE. Organism: Homo sapiens.

- Interacts with: GET4 (IP) [PMID 16169070]; NR3C1 (IP) [PMID 16189514]